Pathway figure: Differentially expressed genes in the ERK/MAPK signaling pathway
Paper: Genomewide RNA expression profiling in lung identifies distinct signatures in idiopathic pulmonary arterial hypertension and secondary pulmonary hypertension. Revathi Rajkumar, et al. Am J Physiol Heart Circ Physiol. 2010 Apr;298(4):H1235-H1248. PMC2853417, Fig. 6
Text mining of the figure suggests these Homo sapiens genes: GRB2, CRK, PIK3CD, RAPGEF4, MOS, SRF, STAT1

Caption: Differentially expressed genes in the ERK/MAPK signaling pathway. Green indicates downregulation, red indicates upregulation, and color intensity is proportional to fold change. Bold typeface represents genes differentially expressed in PAH samples relative to normal controls (q ≤ 5%). Red diamonds indicate genes differentially expressed in PAH samples relative to both normal controls and PH secondary to IPF (q ≤ 5%). 4E-BP1, eukaryotic translation initiation factor 4E binding protein 1; ATF-1, activating transcription factor 1; B-Raf, v-raf murine sarcoma viral oncogene homolog B1; BAD, BCL2-associated agonist of cell death; CAS, member of breast cancer anti-estrogen resistance 1; c-Fos, v-fos FBJ murine osteosarcoma viral oncogene homolog; c-Raf, v-raf-1 murine leukemia viral oncogene homolog 1; CRK2, v-crk sarcoma virus CT10 oncogene homolog (avian); cPLA2, phospholipase A2; eIF4E, eukaryotic translation initiation factor 4E; Elk-1, member of ETS oncogene family; ER, estrogen receptor 1; Ets, E74-like factor 1 (ets domain transcription factor); FAK, PTK2 protein tyrosine kinase 2; Fyn, FYN oncogene related to SRC, FGR, YES; KSR, kinase suppressor of ras 1; HSP27, heat shock protein 27; MNK1/2, MAP kinase interacting serine/threonine kinase 1; PAC1 (synonym DUSP2), dual-specificity phosphatase 2; PAK, p21 activated protein kinase; PIP2, 1-phosphatidyl-D-myo-inositol 4,5-bisphosphate; PKA, p21 activated protein kinase; PLCγ, phospholipase Cγ; PP1/PP2A, protein phosphatase 1/2A; PPARγ, peroxisome proliferator-activated receptor-γ; PRAK (synonym MAPK5), mitogen-activated protein kinase-activated protein kinase 5; p90RSK, ribosomal protein S6 kinase, 90 kDa, polypeptide 1; PYK2, PTK2B protein tyrosine kinase 2β; RAPGEF4, cAMP-Gef; RPS6KA1, ribosomal protein S6 kinase, 90 kDa, polypeptide 1; SHC, Src homology 2 domain containing transforming protein 1; Src, v-src sarcoma (Schmidt-Ruppin A-2) viral oncogene homolog (avian); SRF, serum response factor (c-fos serum response element-binding transcription factor); Stat1/3, signal transducer and activator of transcription 1/3 (acute-phase response factor); YWHAQ, tyrosine 3-monooxygenase/tryptophan 5-monooxygenase activation protein, θ-polypeptide; YWHAZ, tyrosine 3-monooxygenase/tryptophan 5-monooxygenase activation protein, ζ-polypeptide.
